Reaction: alpha-D-glucose + L-ascorbate = 2-O-alpha-D-Glucopyranosyl-L-ascorbic acid + H2O
Not balanced or not checked.
Compounds:
- alpha-D-glucose (MNXM1105027; chebi:17925), C6H12O6, charge 0, SMILES OC[C@H]1O[C@H](O)[C@H](O)[C@@H](O)[C@@H]1O
- L-ascorbate (MNXM727871; chebi:38290), C6H7O6, charge -1, SMILES O=C1O[C@H]([C@@H](O)CO)C([O-])=C1O
- 2-O-alpha-D-Glucopyranosyl-L-ascorbic acid (MNXM164153; sabiorkM:26426)
- H2O (WATER; mnx:WATER), H2O, charge 0, SMILES [H]O[H]

The same reaction in each source database:
- SABIO-RK: H2O + 2-O-alpha-D-Glucopyranosyl-L-ascorbic acid = alpha-D-Glucose + L-Ascorbate

Names: alpha-glucosidase
EC numbers: 3.2.1.20 (alpha-glucosidase)
Source identifiers: SABIO-RK 11344
MetaNetX MNXR141471
